PigG-pyrrole-2-carboxylate (cpd36123) in ModelSEED biochemistry

formula C19H29N4O9PR2S, charge 0; SMILES *[NH2+][C@@H](COP(=O)([O-])OCC(C)(C)[C@@H](O)C(=O)NCCC(=O)NCCSC(=O)c1ccc[nH]1)C(*)=O

Synonyms: O-[S-(1H-pyrrole-2-carbonyl)pantetheine-4'-phosphoryl]serine residue; a 1H-pyrrole-2-carbonyl-[PigG prolyl-carrier protein]

MetaCyc PigG-pyrrole-2-carboxylate; ChEBI 138623

Formed in:
- 2 ETF-Oxidized + PigG-L-proline <=> H+ + 2 ETF-Reduced + PigG-pyrrole-2-carboxylate (rxn44699)
Consumed in:
- PigG-pyrrole-2-carboxylate <=> PigJ-pyrrole-2-carboxylate (rxn44373)